L-tryptophan biosynthesis in Agrobacterium fabrum (strain C58 / ATCC 33970) (Agrobacterium tumefaciens (strain C58))

Class: Amino-acid biosynthesis

Sub-pathway: L-tryptophan from chorismate
Step 2 of 5: Anthranilate phosphoribosyltransferase, gene trpD (Atu1687), UniProt Q8UER8, EC 2.4.2.18
  N-(5-phospho-beta-D-ribosyl)anthranilate + diphosphate = 5-phospho-alpha-D-ribose 1-diphosphate + anthranilate [RHEA:11768]
  Cofactors: Mg(2+)
  Evidence for the pathway: by sequence model
Step 3 of 5: N-(5'-phosphoribosyl)anthranilate isomerase, gene trpF (Atu0017), UniProt Q8UJB1, EC 5.3.1.24
  N-(5-phospho-beta-D-ribosyl)anthranilate = 1-(2-carboxyphenylamino)-1-deoxy-D-ribulose 5-phosphate [RHEA:21540]
  Evidence for the pathway: by sequence model
Step 4 of 5: Indole-3-glycerol phosphate synthase, gene trpC (Atu1688), UniProt Q7CYR2, EC 4.1.1.48
  1-(2-carboxyphenylamino)-1-deoxy-D-ribulose 5-phosphate + H(+) = (1S,2R)-1-C-(indol-3-yl)glycerol 3-phosphate + CO2 + H2O [RHEA:23476]
  Evidence for the pathway: by sequence model
Step 5 of 5: Tryptophan synthase alpha chain, gene trpA (Atu0019), UniProt Q8UJA9, EC 4.2.1.20
  (1S,2R)-1-C-(indol-3-yl)glycerol 3-phosphate + L-serine = D-glyceraldehyde 3-phosphate + L-tryptophan + H2O [RHEA:10532]
  Function: The alpha subunit is responsible for the aldol cleavage of indoleglycerol phosphate to indole and glyceraldehyde 3-phosphate.
  Evidence for the pathway: by sequence model
Step 5 of 5: Tryptophan synthase beta chain, gene trpB (Atu0018), UniProt Q8UJB0, EC 4.2.1.20
  (1S,2R)-1-C-(indol-3-yl)glycerol 3-phosphate + L-serine = D-glyceraldehyde 3-phosphate + L-tryptophan + H2O [RHEA:10532]
  Cofactors: pyridoxal 5'-phosphate
